# Isobutanol
KEGG compound C14710
Also called: Isobutyl alcohol; 2-Methyl-1-propanol; 1-Hydroxymethylpropane; 2-Methylpropan-1-ol

Properties:
  Formula: C4H10O
  Exact mass: 74.0732
  Mol weight: 74.12

Classification:
  Lipids > FA  Fatty acyls > FA05 Fatty alcohols

Cross-references:
  CAS: 78-83-1
  PubChem: 17395709
  LIPIDMAPS: LMFA05000100
  NIKKAJI: J2.831B
